Schematic illustration of Hog1-mediated posttranslational and transcriptional hyperosmotic stress response pathway
Adaptive Posttranslational Control in Cellular Stress Response Pathways and Its Relationship to Toxicity Testing and Safety Assessment. Qiang Zhang, et al. Toxicol Sci. 2015 Oct;147(2):302-316. PMC4707198, F5

Schematic illustration of Hog1-mediated posttranslational and transcriptional hyperosmotic stress response pathway. At low stress levels, activated Hog1 posttranslationally alters the activities of a suite of enzymes involved in glycerol metabolism (Pfk2, Tdh, Gpd1, Fps1, etc.), resulting in increased production and decreased exportation of intracellular glycerol. At high stress levels, Hog1 activates transcription factor Hot1, which transcriptionally regulates the expression of the enzymes above, resulting in alterations in their abundance, which helps increase intracellular glycerol concentration on a longer time scale. Denotations of line colors: blue, posttranslational control; red, transcriptional control; green, common pathway shared by both posttranslational and transcriptional control. Denotations of colored arrow heads: pointed, activation; blunted, inhibition; dotted, activation or inhibition depending on target.

Automatic matches of the figure's words to Homo sapiens gene names (unchecked): TDH, GPD1, SLN
